EC 3.2.1.1: alpha-amylase (BRENDA) (part 32 of 48)

Molecular weight (continued):
- 75000 Da (1 * 75000, alpha-amylase II, SDS-PAGE); Halalkalibacterium halodurans [Murakami 2007]
- 75000 Da (x * 68900, recombinant AMY1-SBD fusion enzyme, amino acid sequence calculation, x * 75000, recombinant glycosylated AMY1-SBD fusion enzyme, SDS-PAGE); Hordeum vulgare [Juge 2006]
- 76000 Da (gel filtration); Niallia circulans, Lipomyces starkeyi [Takasaki 1982, Kelly 1985]
- 76084 Da (x * 76084, amino acid sequence calculation); Pyrococcus furiosus [Yang 2004]
- 79000 Da (2 * 79000, SDS-PAGE); Bacillus subtilis [Najafi 2005b]
- 80000 Da (gel filtration); Gracilibacillus dipsosauri [Deutch 2002]
- 83000 Da (x * 83000, C-terminally 6*His-tagged recombinant enzyme); Haloarcula japonica [Onodera 2013]
- 83000 Da (x * 83000, SDS-PAGE, isoenzyme alpha-I2); Ascaris suum [Zoltowska 2001]
- 84000 Da (gel filtration); Glycine max [Kumari 2010]
- 84500 Da (gel filtration); Saitozyma flava [Wanderley 2004]
- 87000 Da (alpha-amylase II, non-denaturing PAGE); Halalkalibacterium halodurans [Murakami 2007]
- 87000 Da (x * 87000, SDS-PAGE in absence of 2-mercaptoethanol); Bacteria [Sugita 1997]
- 87000 Da (x * 87000, SDS-PAGE in absence of SDS); Bacteria [Sugita 1997]
- 89000 Da (x * 89000, SDS-PAGE); Clostridium butyricum [Tanaka 1987]
- 90000 Da (x * 90000, SDS-PAGE); Geobacillus stearothermophilus [Kindle 1983]
- 92000 Da (x * 92000, SDS-PAGE); Ruminobacter amylophilus [McWethy 1977]
- 94500 Da (x * 94500, SDS-PAGE); Bacillus sp. (in: Bacteria) [Burhan 2003]
- 96000 Da (x * 96000, SDS-PAGE); Pseudomonas sp. [Kato 1975]
- 96900 Da (dimer, sedimentation and diffusion data); Bacillus subtilis [Takagi 1971]
- 97000 Da (SDS-PAGE); Geobacillus sp. [Dheeran 2010]
- 97000 Da (x * 97000, SDS-PAGE); Streptomyces megasporus [Dey 1999]

pH optimum:
- pH profile; Mytilus galloprovincialis [Lombrana 2005]
- 10 (alpha-amylase I); Halalkalibacterium halodurans [Murakami 2007]
- 10 (alpha-amylase from salivary gland); Glyphodes pyloalis [Yezdani 2010]
- 10 (mutant enzyme MFSD20); Microbacterium foliorum [Roohi 2018]
- 10 (recombinant extracellular enzyme Blamy-I); Bacillus licheniformis [Roy 2015]
- 10-11 (alpha-amylase I); Halalkalibacterium halodurans [Murakami 2007]
- 10.5; Bacillus sp. (in: Bacteria) [Ingle 1978, Burhan 2003]
- 11; Saccharopolyspora sp. A9, Bacillus sp. TSCVKK, Bacillus sp. A-3-15 [Homaei 2016]
- 11-12; Bacillus sp. GM8901 [Homaei 2016]
- 2; Bacillus sp. (in: Bacteria) [Kindle 1983, Uchino 1982]
- 3; Alicyclobacillus acidocaldarius [Schwermann 1994]
- 3 (recombinant enzyme); Arthrobacter agilis [Kim 2017]
- 3-3.5 (amylolytic activity towards starch); Sulfolobus acidocaldarius [Choi KH 2015]
- 3.5; Alicyclobacillus acidocaldarius [Kindle 1983]
- 3.5 (at 60°C); Alicyclobacillus acidocaldarius [Kanno 1986]
- 3.5 (strain Agnano 101); Alicyclobacillus acidocaldarius [Ingle 1978]
- 4; Lipomyces starkeyi, Clostridium acetobutylicum, Sclerotinia sclerotiorum [Kelly 1985, Ingle 1978, Ben Abdelmalek-Khedher 2008]
- 4 (enzyme form Amyl I); Aspergillus awamori [Anindyawati 1998]
- 4 (hydrolysis of starch); Paecilomyces sp. (in: Eurotiomycetes) [Zenin 1983]
- 4 (recombinant chimeric acidic alpha-amylase Ba-Gt-amy); Geobacillus thermoleovorans, Bacillus acidicola [Parashar 2017]
- 4-10 (pH 4.0: about 70% of maximal activity, pH 10.0: about 40% of maximal activity); Bacillus subtilis [Hayashida 1988]
- 4-4.5 (isoenzyme Amy1A); Oryza sativa [Terashima 1996a]
- 4-5; Aspergillus oryzae [Chang 1995]
- 4-5 (recombinant chimeric acidic alpha-amylase Ba-Gt-amy, assay at); Geobacillus thermoleovorans [Parashar 2016]
- 4-5 (recombinant wild-type Ba-amy enzyme and chimeric mutant Ba-Gt-amy); Bacillus acidicola [Parashar 2016]
- 4-5.5; Rasamsonia emersonii [Bunni 1989]
- 4-6; Bacillus sp. KR-8104 [Alikhajeh 2007]
- 4-7 (at 40°C); Geobacillus stearothermophilus [Brumm 1988]
- 4.2; Moesziomyces antarcticus [De Mot 1987]
- 4.5; Fusidium sp., [Bacillus] caldovelox, Pyrococcus furiosus, Bacillus sp. (in: Bacteria), Lactococcus lactis, Bacillus sp. Ferdowsicous [Ohno 1992, Bealin-Kelly 1990, Jorgensen 1997, Asoodeh 2010, Wasko 2010, Homaei 2016]
- 4.5 (assay at); Pyrococcus furiosus, Alternaria alternata, Alternaria tenuissima [Yang 2004, Shafique 2010]
- 4.5 (hydrolysis of starch, pullulan, isopanose, maltotriose); Thermoactinomyces vulgaris [Sakano 1983]
- 4.5 (mutant H286E); Rhizopus arrhizus [Li 2018]
- 4.5 (mutant enzyme L134R/S320A); Bacillus subtilis [Liu 2008a]
- 4.5 (strain 104-1A); Alicyclobacillus acidocaldarius [Ingle 1978]
- 4.5-5.5; Calvatia gigantea [Kekos 1983]
- 4.5-6.5 (at 37°C); Geobacillus stearothermophilus [Ogasahara 1970]
- 4.6-5.2; Thermomyces lanuginosus [Jensen 1992]
- 4.6-5.3 (at 40°C); Apis mellifera [Babacan 2007]
- 4.8; Sorghum bicolor [Sai Kumar 2009]
- 4.8 (assay at); Aspergillus awamori [Matsubara 2004]
- 4.8-5; Aspergillus awamori [Bhella 1985]
- 4.8-6; Saccharomycopsis fibuligera [Gogoi 1987]
- 5; Clostridium butyricum, Thermoactinomyces vulgaris, Aspergillus niger, Lactobacillus amylovorus, Thermomyces lanuginosus, Eleusine coracana, Aspergillus oryzae, Penicillium chrysogenum, Bacillus sp. (in: Bacteria), Hyphopichia burtonii, Thermococcus sp., Dermatophagoides farinae, Tyroborus lini, Tyrophagus putrescentiae, Aleuroglyphus ovatus, Acarus siro, Chortoglyphus arcuatus, Carpoglyphus lactis, Caloglyphus redickorzevi, Lepidoglyphus destructor, Penicillium brevicompactum, Bacillus licheniformis, Bacillus sp. YX-1, Alphitobius diaperinus [Tanaka 1987, Shimizu 1978, Kindle 1983, Minoda 1968, Rodriguez Sanoja 2000, Petrova 2000, Nirmala 2003, Ramachandran 2004, Patel 2005, Balkan 2005, Liu 2007, Takeuchi 2006, Wang 2008, Erban 2009, Balkan 2010, Siddiqui 2010, Wu 2018, Homaei 2016, Abdullah 2015, Cruz 2018]
- 5 (alpha-amylase only); Aspergillus flavus [Ali 1989]
- 5 (assay at); Bacillus licheniformis [Rashid 2010]
- 5 (broad optimum at pH 4.5-6.0); Bifidobacterium longum [Lee 2016]
- 5 (drastic decrease in activity at pH 4.0); Eleusine coracana [Nirmala 2003]
- 5 (isoenzyme Amy3D); Oryza sativa [Terashima 1996a]
- 5 (mutants H286L, H286I, and H286D); Rhizopus arrhizus [Li 2018]
- 5 (optimum and assay at); Bacillus amyloliquefaciens [Gangadharan 2009]
- 5 (recombinant enzyme); Callosobruchus chinensis, Tribolium castaneum, Ruminococcus bromii [Channale 2016, Jung 2019]
- 5 (soluble enzyme and enzyme immobilized in calcium alginate gel beads); Aspergillus sclerotiorum [Yagar 2008]
- 5 (substrate: soluble starch); Ruminococcus bromii [Jung 2019]
- 5-5.5; Thermococcus hydrothermalis [Leveque 2000]
- 5-6; Geobacillus stearothermophilus, Saccharomycopsis fibuligera [Ingle 1978, Hostinova 2010]
- 5-6 (at 60°C); Geobacillus stearothermophilus [Ogasahara 1970]
- 5-7; Bacillus amyloliquefaciens, Geobacillus sp. [Liu 2010b, Mollania 2010]
- 5-7 (in presence of 0.5% starch and 4 mM CaCl2); Bacillus licheniformis [Kindle 1983]
- 5-7.5; Lysobacter brunescens [von Tigerstrom 1987]
- 5-8; Bacillus licheniformis, Methanocaldococcus jannaschii [Kindle 1983, Ingle 1978, Kim 2001]
- 5-9; Brevibacillus brevis [Tsvetkov 1989]
- 5.2; Vigna angularis, Morimus funereus [Mar 2003, Dojnov 2008]
- 5.2 (at 60°C); Thermoanaerobacter thermohydrosulfuricus [Melasniemi 1987]
- 5.2-5.4; Callosobruchus chinensis [Podoler 1971]
- 5.2-6.5 (at 90°C); Geobacillus stearothermophilus [Brumm 1988]
- 5.3; Vigna angularis [Mar 2003]
- 5.3 (enzyme immobilized on chitin); Bacillus subtilis [Abdel-Naby 1998]
- 5.5; Pseudomonas sp., Saitozyma flava, Geobacillus thermodenitrificans, Glycine max, Aspergillus oryzae, Eisenia fetida, Bacillus sp. WN 11, Geobacillus sp. 4j [Kato 1975, Wanderley 2004, Ezeji 2006, Galdino 2011, Kumari 2010, Bhanja Dey 2015, Homaei 2016, Jiang 2016, Jiang 2015]
- 5.5 (assay at); Homo sapiens, Sus scrofa, Bacillus licheniformis, Bacillus amyloliquefaciens, Aspergillus oryzae, Hordeum vulgare, Xanthomonas campestris, Vigna radiata, Schwanniomyces occidentalis [Yoon 2005, Bak-Jensen 2004, Konsoula 2008, Tripathi 2008, Kim 2010]
- 5.5 (assay at, optimum for Amy I and Amy II, showing at least 95% of their maximum activities over a pH range from pH 7.0 to 9.0); Eisenia fetida [Ueda 2008]
- 5.5 (assay at, recombinant protein); Pyrococcus woesei [Konsoula 2008]
- 5.5 (assay at, substrate starch and amylose); Hordeum vulgare [Juge 2006]
- 5.5 (drastic decrease in activity at pH 4.0); Eleusine coracana [Nirmala 2003]
- 5.5 (enzyme form Amyl II and Amyl III); Aspergillus awamori [Anindyawati 1998]
- 5.5 (enzyme immobilized on polyacrylamide); Bacillus subtilis [Abdel-Naby 1998]
- 5.5 (immobilized and free enzyme); Penicillium griseofulvum [Ertan 2006]
- 5.5 (optimum of free enzyme and assay at); Bacillus licheniformis [Tee 2009]
- 5.5 (standard assay at); Hordeum vulgare [Nielsen 2008]
- 5.5 (wild-type enzyme); Rhizopus arrhizus [Li 2018]
- 5.5-6; Aspergillus niger, Thermomonospora curvata, Pyrococcus furiosus, Thermococcus onnurineus [Kindle 1983, Ingle 1978, Glymph 1977, Dong 1997, Lim 2007]
- 5.5-6 (optimum of the recombinant protein); Pyrococcus woesei [Konsoula 2008]
- 5.5-6.5; Pisum sativum, Thermus sp. [Beers 1990, Homaei 2016]
- 5.5-6.5 (AmyD); Aspergillus niger [van der Kaaij 2007]
- 5.5-6.5 (enzyme from strain SB, T, F, N and P); Bacillus amyloliquefaciens [Welker 1967]
- 5.6; Thermomyces lanuginosus, Pyrococcus furiosus [Mishra 1996, Brown 1990]
- 5.6 (0.1 M sodium acetate buffer); Vigna radiata [Tripathi 2007]
- 5.6 (assay at); Geobacillus stearothermophilus [Khemakhem 2009]
- 5.6 (at 85°C); Thermoanaerobacter thermohydrosulfuricus [Melasniemi 1987]
- 5.6 (in presence of 0.01 M CaCl2 or Na2-EDTA); Aspergillus flavus [Ali 1989]
- 5.6 (in sodium acetate); Citrus sinensis [Mohamed 2010]
- 5.6-5.8 (in presence of Ca2+ or 2-mercaptoethanol); Callosobruchus chinensis [Podoler 1971]
- 5.6-5.9 (enzyme form alpha-II); Dioscorea dumetorum [Emiola 1980]
- 5.8; Tenebrio molitor [Buonocore 1976b]

References:
[De Mot 1987] De Mot, R.; Verachtert, H. Purification and characterization of extracellular alpha-amylase and glucoamylase from the yeast Candida antarctica CBS 6678 (1987), Eur. J. Biochem., 164, 643-654.
[Melasniemi 1987] Melasniemi, H. Characterization of alpha-amylase and pullulanase activities of Clostridium thermohydrosulfuricum. Evidence for a novel thermostable amylase (1987), Biochem. J., 246, 193-197.
[Takasaki 1982] Takasaki, Y. Production of maltohexaose by alpha-amylase from Bacillus circulans G-6 (1982), Agric. Biol. Chem., 46, 1539-1547.
[Kelly 1985] Kelly, C.T.; Moriarty, M.E.; Fogarty, W.M. Thermostable extracellular alpha-amylase and alpha-glucosidase of Lipomyces starkeyi (1985), Appl. Microbiol. Biotechnol., 22, 352-358.
[Ohno 1992] Ohno, N.; Ijuin, T.; Song, S.; Uchiyama, S.; Shinoyama, H.; Ando, A.; Fujii, T. Purification and Properties of Amylases Extracellularly Produced by an Imperfect Fungus, Fusidium sp. BX-1 in a Glycerol Medium. (1992), Biosci. Biotechnol. Biochem., 56, 465-471.
[Takagi 1971] Takagi, T.; Toda, H.; Isemura, T. Bacterial and mold amylases (1971), The Enzymes, 3rd Ed. (Boyer, P. D. , ed. ), 5, 235-271.
[Beers 1990] Beers, E.P.; Duke, S.H. Characterization of alpha-amylase from shoots and cotyledons of pea (Pisum sativum L.) seedlings (1990), Plant Physiol., 92, 1154-1163.
[Bealin-Kelly 1990] Bealin-Kelly, F.J.; Kelly, C.T.; Fogarty, W.M. The alpha-amylase of the caldoactive bacterium Bacillus caldovelox (1990), Biochem. Soc. Trans., 18, 310-311.
[Ali 1989] Ali, F.S.; Abdel-Moneim, A.A. Physico-chemical properties of Aspergillus flavus var. columnaris alpha-amylase (1989), Zentralbl. Mikrobiol., 144, 615-621.
[Tsvetkov 1989] Tsvetkov, V.T.; Emanuilova, E.I. Purification and properties of heat stable alpha-amylase from Bacillus brevis (1989), Appl. Microbiol. Biotechnol., 31, 246-248.
[Bunni 1989] Bunni, L.; McHale, L.; McHale, A.P. Production, isolation and partial characterization of an amylase system produced by Talaromyces emersonii CBS 814.70 (1989), Enzyme Microb. Technol., 11, 370-375.
[Brumm 1988] Brumm, P.J.; Hebeda, R.E.; Teague, W.M. Purification and properties of a new, commercial, thermostable Bacillus stearothermophilus alpha-amylase (1988), Food Biotechnol., 2, 67-80.
[Hayashida 1988] Hayashida, S.; Teramoto, Y.; Inoue, T. Production and characterization of raw-potato-starch-digesting alpha-amylase from Bacillus subtilis 65 (1988), Appl. Environ. Microbiol., 54, 1516-1522.
[Gogoi 1987] Gogoi, B.K.; Bezbaruah, R.L.; Pillai, K.R.; Baruah, J.N. Production, purification and characterization of an alpha-amylase produced by Saccharomycopsis fibuligera (1987), J. Appl. Bacteriol., 63, 373-379.
[von Tigerstrom 1987] von Tigerstrom, R.G.; Stelmaschuk, S. Purification and partial characterization of an amylase from Lysobacter brunescens (1987), J. Gen. Microbiol., 133, 3437-3443.
[Tanaka 1987] Tanaka, T.; Ishimoto, E.; Shimomura, Y.; Taniguchi, M.; Oi, S. Purification and some properties of raw starch-binding amylase of Clostridium butyricum T-7 isolated from mesophilic methane sludge (1987), Agric. Biol. Chem., 51, 399-405.
[Kanno 1986] Kanno, M. A Bacillus acidocaldarius alpha-amylase that is highly stable to heat under acidic conditions (1986), Agric. Biol. Chem., 50, 23-31.
[Bhella 1985] Bhella, R.S.; Altosaar, I. Purification and some properties of the extracellular alpha-amylase from Aspergillus awamori (1985), Can. J. Microbiol., 31, 149-153.
[Sakano 1983] Sakano, Y.; Fukushima, J.; Kobayashi, T. Hydrolysis of alpha-1,4- and alpha-1,6-glucosidic linkages in trisaccharides by the Thermoactinomyces vulgaris alpha-amylase (1983), Agric. Biol. Chem., 47, 2211-2216.
[Shimizu 1978] Shimizu, M.; Kanno, M.; Tamura, M.; Suekane, M. Purification and some properties of a novel alpha-amylase produced by a strain of Thermoactinomyces vulgaris (1978), Agric. Biol. Chem., 42, 1681-1688.
[Kindle 1983] Kindle, K.L. Characterization and production of thermostable alpha-amylase (1983), Appl. Biochem. Biotechnol., 8, 153-170.
[Kekos 1983] Kekos, D.; Macris, B.J. Production and characterization of amylase from Calvatia gigantea (1983), Appl. Environ. Microbiol., 45, 935-941.
[Zenin 1983] Zenin, C.T.; Park, Y.K. Purification and characterization of acid alpha-amylase from Paecilomyces sp. (1983), J. Ferment. Technol., 61, 109-112.
[Uchino 1982] Uchino, F. A thermostable and unusually acidophilic amylase produced by a thermophilic acidophilic Bacillus sp. (1982), Agric. Biol. Chem., 46, 7-13.
[Emiola 1980] Emiola, L.O. Multiple components of alpha-amylase in germinating tubers of a yam, Dioscorea dumetorum (1980), J. Biochem., 87, 289-295.
[Ingle 1978] Ingle, M.B.; Erikson, R.J. Bacterial alpha-amylases (1978), Adv. Appl. Microbiol., 24, 257-278.
[Glymph 1977] Glymph, J.L.; Stutzenberger, F.J. Production, purification, and characterization of alpha-amylase from Thermomonospora curvata (1977), Appl. Environ. Microbiol., 34, 391-397.
[McWethy 1977] McWethy, S.J.; Hartman, P.A. Purification and some properties of an extracellular alpha-amylase from Bacteroides amylophilus (1977), J. Bacteriol., 129, 1537-1544.
[Buonocore 1976b] Buonocore, V.; Poerio, E.; Silano, V.; Tomasi, M. Physical and catalytic properties of alpha-amylase from Tenebrio molitor L. larvae (1976), Biochem. J., 153, 621-625.
[Kato 1975] Kato, K.; Sugimoto, T.; Amemura, A.; Harada, T. A Pseudomonas intracellular amylase with high activity on maltodextrins and cyclodextrins (1975), Biochim. Biophys. Acta, 391, 96-108.
[Jorgensen 1997] Jorgensen, S.; Vorgias, C.E.; Antranikian G. Cloning, sequencing, characterization, and expression of an extracellular alpha-amylase from the hyperthermophilic archaeon Pyrococcus furiosus in Escherichia coli and Bacillus subtilis (1997), J. Biol. Chem., 272, 16335-16342.
[Schwermann 1994] Schwermann, B.; Pfau, K.; Liliensiek, B.; Schleyer, M.; Fischer, T.; Bakker, E.P. Purification, properties and structural aspects of a thermoacidophilic alpha-amylase from Alicyclobacillus acidocaldarius ATCC 27009. Insight into acidostability of proteins (1994), Eur. J. Biochem., 226, 981-991.
[Podoler 1971] Podoler, H.; Applebaum, S.W. The alpha-amylase of the beetle Callosobruchus chinensis. Properties (1971), Biochem. J., 121, 321-325.
[Ogasahara 1970] Ogasahara, K.; Imanishi, A.; Isemura, T. Studies on thermophilic alpha-amylase from Bacillus stearothermophilus. I. Some general and physico-chemical properties of thermophilic alpha-amylase (1970), J. Biochem., 67, 65-75.
[Minoda 1968] Minoda, Y.; Koyano, T.; Arai, M.; Yamada, K. Acid-stable alpha-amylase of black aspergilli. Part II. Some general properties (1968), Agric. Biol. Chem., 32, 104-109.
[Welker 1967] Welker, N.E.; Campbell, L.L. Crystallization and properties of alpha-amylase from five strains of Bacillus amyloliquefaciens (1967), Biochemistry, 6, 3681-3689.
[Dey 1999] Dey, S.; Agarwal, S.O. Characterization of a thermostable alpha-amylase from a thermophilic Streptomyces megasporus strain SD12 (1999), Indian J. Biochem. Biophys., 36, 150-157.
[Anindyawati 1998] Anindyawati, T.; Melliawati, R.; Ito, K.; Iizuka, M.; Minamiura, N. Three Different Types of ?-Amylases from Aspergillus awamori KT-11: Their Purifications, Properties, and Specificities. (1998), Biosci. Biotechnol. Biochem., 62, 1351-1357.
[Terashima 1996a] Terashima, M.; Kawai, M.; Kumagai, M.H.; Rodriguez, R.L.; Katoh, S. Characteristics of a chimeric enzyme engineered from two rice alpha-amylase isozymes (1996), Appl. Microbiol. Biotechnol., 45, 607-611.
[Chang 1995] Chang, C.T.; Tang, M.S.; Lin, C.F. Purification and properties of alpha-amylase from Aspergillus oryzae ATCC 76080 (1995), Biochem. Mol. Biol. Int., 36, 185-193.
[Jensen 1992] Jensen, B.; Olsen, J. Physicochemical properties of a purified alpha-amylase from the thermophilic fungus Thermomyces lanuginosus (1992), Enzyme Microb. Technol., 14, 112-116.
[Abdel-Naby 1998] Abdel-Naby, M.A.; Hashem, A.M.; Esawy, M.A.; Abdel-Fattah, A.F. Immobilization of Bacillus subtilis alpha-amylase and characterization of its enzymatic properties (1998), Microbiol. Res., 153, 319-325.
[Mishra 1996] Mishra, R.S.; Maheshwari, R. Amylases of the thermophilic fungus Thermomyces lanuginosus: their purification, properties, action on starch and response to heat (1996), J. Biosci., 21, 653-672.
[Sugita 1997] Sugita, H.; Kuruma, A.; Deguchi, Y. Purification and Some Properties of an ?-Amylase from an Anaerobic Bacterium Isolated from Coastal Sediment. (1997), Biosci. Biotechnol. Biochem., 61, 1757-1759.
[Zoltowska 2001] Zoltowska, K. Purification and characterization of alpha-amylases from the intestine and muscle of Ascaris suum (Nematoda) (2001), Acta Biochim. Pol., 48, 763-774.
[Rodriguez Sanoja 2000] Rodriguez Sanoja, R.; Morlon-Guyot, J.; Jore, J.; Pintado, J.; Juge, N.; Guyot, J.P. Comparative characterization of complete and truncated forms of Lactobacillus amylovorus alpha-amylase and role of the C-terminal direct repeats in raw-starch binding (2000), Appl. Environ. Microbiol., 66, 3350-3356.
[Mar 2003] Mar, S.S.; Mori, H.; Lee, J.H.; Fukuda, K.; Saburi, W.; Fukuhara, A.; Okuyama, M.; Chiba, S.; Kimura, A. Purification, characterization, and sequence analysis of two alpha-amylase isoforms from azuki bean, Vigna angularis, showing different affinity towards beta-cyclodextrin sepharose (2003), Biosci. Biotechnol. Biochem., 67, 1080-1093.
[Petrova 2000] Petrova, S.D.; Ilieva, S.Z.; Bakalova, N.G.; Atev, A.P.; Bhat, M.K.; Kolev, D.N. Production and characterization of extracellular alpha-amylases from the thermophilic fungus Thermomyces lanuginosus (wild and mutant strains) (2000), Biotechnol. Lett., 22, 1619-1624.
[Wanderley 2004] Wanderley, K.J.; Torres, F.A.; Moraes, L.M.; Ulhoa, C.J. Biochemical characterization of alpha-amylase from the yeast Cryptococcus flavus (2004), FEMS Microbiol. Lett., 231, 165-169.
[Kim 2001] Kim, J.W.; Flowers, L.O.; Whiteley, M.; Peeples, T.L. Biochemical confirmation and characterization of the family-57-like alpha-amylase of Methanococcus jannaschii (2001), FEMS Microbiol. Rev., 46, 467-473.
[Deutch 2002] Deutch, C.E. Characterization of a salt-tolerant extracellular alpha-amylase from Bacillus dipsosauri (2002), Lett. Appl. Microbiol., 35, 78-84.
[Nirmala 2003] Nirmala, M.; Muralikrishna, G. Three alpha-amylases from malted finger millet (Ragi, Eleusine coracana, Indaf-15) - purification and partial characterization (2003), Phytochemistry, 62, 21-30.
[Burhan 2003] Burhan, A.; Nisa, U.; Gokhan, C.; Omer, C.; Ashabil, A.; Osman, G. Enzymatic properties of a novel thermostable, thermophilic, alkaline and chelator-resistant amylase from an alkaliphilic Bacillus sp. isolate ANT-6 (2003), Proc. Biochem., 38, 1397-1403.
[Yang 2004] Yang, S.J.; Lee, H.S.; Park, C.S.; Kim, Y.R.; Moon, T.W.; Park, K.H. Enzymatic analysis of an amylolytic enzyme from the hyperthermophilic archaeon Pyrococcus furiosus reveals its novel catalytic properties as both an alpha-amylase and a cyclodextrin-hydrolyzing enzyme (2004), Appl. Environ. Microbiol., 70, 5988-5995.
[Juge 2006] Juge, N.; Nohr, J.; Le Gal-Coeffet, M.F.; Kramhoft, B.; Furniss, C.S.; Planchot, V.; Archer, D.B.; Williamson, G.; Svensson, B. The activity of barley alpha-amylase on starch granules is enhanced by fusion of a starch binding domain from Aspergillus niger glucoamylase (2006), Biochim. Biophys. Acta, 1764, 275-284.
[Ramachandran 2004] Ramachandran, S.; Patel, A.K.; Nampoothiri, K.M.; Chandran, S.; Szakacs, G.; Soccol, C.R.; Pandey, A. Alpha amylase from a fungal culture grown on oil cakes and its properties (2004), Braz. Arch. Biol. Technol., 47, 309-317.
[Lombrana 2005] Lombrana, M.; Suarez, P.; San Juan, F. Two forms of alpha-amylase in mantle tissue of Mytilus galloprovincialis: purification and molecular properties of form II (2005), Comp. Biochem. Physiol. B, 142, 56-66.
[Yoon 2005] Yoon, S.; Robyt, J.F. Activation and stabilization of 10 starch-degrading enzymes by Triton X-100, polyethylene glycols, and polyvinyl alcohols (2005), Enzyme Microb. Technol., 37, 556-562.
[Patel 2005] Patel, A.K.; Nampoothiri, K.M.; Ramachandran, S.; Szakacs, G.; Pandey, A. Partial purification and characterization of alpha-amylase produced by Aspergillus oryzae using spent-brewing grains (2005), Indian J. Biotechnol., 4, 336-341.
[Matsubara 2004] Matsubara, T.; Ben Ammar, Y.; Anindyawati, T.; Yamamoto, S.; Ito, K.; Iizuka, M.; Minamiura, N. Degradation of raw starch granules by alpha-amylase purified from culture of Aspergillus awamori KT-11 (2004), J. Biochem. Mol. Biol., 37, 422-428.
[Bak-Jensen 2004] Bak-Jensen, K.S.; Andre, G.; Gottschalk, T.E.; Paes, G.; Tran, V.; Svensson, B. Tyrosine 105 and threonine 212 at outermost substrate binding subsites -6 and +4 control substrate specificity, oligosaccharide cleavage patterns, and multiple binding modes of barley alpha-amylase 1 (2004), J. Biol. Chem., 279, 10093-10102.
[Ezeji 2006] Ezeji, T.C.; Bahl, H. Purification, characterization, and synergistic action of phytate-resistant alpha-amylase and alpha-glucosidase from Geobacillus thermodenitrificans HRO10 (2006), J. Biotechnol., 125, 27-38.
[Balkan 2005] Balkan, B.; Ertan, F. Production and properties of alpha-amylase from Penicillium chrysogenum and its application in starch hydrolysis (2005), Prep. Biochem. Biotechnol., 35, 169-178.
[Ertan 2006] Ertan, F.; Yagar, H.; Balkan, B. Some properties of free and immobilized alpha-amylase from Penicillium griseofulvum by solid state fermentation (2006), Prep. Biochem. Biotechnol., 36, 81-91.
[Najafi 2005b] Najafi, M.F.; Deobagkar, D.; Deobagkar, D. Purification and characterization of an extracellular alpha-amylase from Bacillus subtilis AX20 (2005), Protein Expr. Purif., 41, 349-354.
[Liu 2008a] Liu, Y.H.; Lu, F.P.; Li, Y.; Yin, X.B.; Wang, Y.; Gao, C. Characterisation of mutagenised acid-resistant alpha-amylase expressed in Bacillus subtilis WB600 (2008), Appl. Microbiol. Biotechnol., 78, 85-94.
[Liu 2007] Liu, X.D.; Xu, Y. A novel raw starch digesting alpha-amylase from a newly isolated Bacillus sp. YX-1: Purification and characterization (2007), Biores. Technol., 99, 4315-4320.
[Takeuchi 2006] Takeuchi, A.; Shimizu-Ibuka, A.; Nishiyama, Y.; Mura, K.; Okada, S.; Tokue, C.; Arai, S. Purification and characterization of an alpha-amylase of Pichia burtonii isolated from the traditional starter "murcha" in Nepal (2006), Biosci. Biotechnol. Biochem., 70, 3019-3024.
[Murakami 2007] Murakami, S.; Nishimoto, H.; Toyama, Y.; Shimamoto, E.; Takenaka, S.; Kaulpiboon, J.; Prousoontorn, M.; Limpaseni, T.; Pongsawasdi, P.; Aoki, K. Purification and characterization of two alkaline, thermotolerant alpha-amylases from Bacillus halodurans 38C-2-1 and expression of the cloned gene in Escherichia coli (2007), Biosci. Biotechnol. Biochem., 71, 2393-2401.
[Dojnov 2008] Dojnov, B.; Bozic, N.; Nenadovic, V.; Ivanovic, J.; Vujcic, Z. Purification and properties of midgut alpha-amylase isolated from Morimus funereus (Coleoptera: Cerambycidae) larvae (2008), Comp. Biochem. Physiol. B, 149, 153-160.
[Alikhajeh 2007] Alikhajeh, J.; Khajeh, K.; Naderi-Manesh, M.; Ranjbar, B.; Sajedi, R.H.; Naderi-Manesh, H. Kinetic analysis, structural studies and prediction of pKa values of Bacillus KR-8104 alpha-amylase: The determinants of pH-activity profile (2007), Enzyme Microb. Technol., 41, 337-345.
[Babacan 2007] Babacan, S.; Rand, A.G. Characterization of honey amylase (2007), J. Food Sci., 72, C050-C055.
[van der Kaaij 2007] van der Kaaij, R.M.; Janecek, S.; van der Maarel, M.J.; Dijkhuizen, L. Phylogenetic and biochemical characterization of a novel cluster of intracellular fungal alpha-amylase enzymes (2007), Microbiology, 153, 4003-4015.
[Tripathi 2007] Tripathi, P.; Lo Leggio, L.; Mansfeld, J.; Ulbrich-Hofmann, R.; Kayastha, A.M. alpha-Amylase from mung beans (Vigna radiata) - correlation of biochemical properties and tertiary structure by homology modelling (2007), Phytochemistry, 68, 1623-1631.
[Yagar 2008] Yagar, H.; Ertan, F.; Balkan, B. Comparison of some properties of free and immobilized alpha-amylase by Aspergillus sclerotiorum in calcium alginate gel beads (2008), Prep. Biochem. Biotechnol., 38, 13-23.
[Konsoula 2008] Konsoula, Z.; Liakopoulou-Kyriakides, M.; Perysinakis, A.; Chira, P.; Afendra, A.; Drainas, C.; Kyriakidis, D.A. Heterologous expression of a hyperthermophilic alpha-amylase in xanthan gum producing Xanthomonas campestris cells (2008), Appl. Biochem. Biotechnol., 149, 99-108.
[Gangadharan 2009] Gangadharan, D.; Nampoothiri, K.M.; Sivaramakrishnan, S.; Pandey, A. Biochemical characterization of raw-starch-digesting alpha amylase purified from Bacillus amyloliquefaciens (2009), Appl. Biochem. Biotechnol., 158, 653-662.
[Wang 2008] Wang, S.; Lu, Z.; Lu, M.; Qin, S.; Liu, H.; Deng, X.; Lin, Q.; Chen, J. Identification of archaeon-producing hyperthermophilic alpha-amylase and characterization of the alpha-amylase (2008), Appl. Microbiol. Biotechnol., 80, 605-614.
[Sai Kumar 2009] Sai Kumar, R.S.; Singh, S.A.; Rao, A.G. Conformational stability of alpha-amylase from malted sorghum (Sorghum bicolor): reversible unfolding by denaturants (2009), Biochimie, 91, 548-557.
[Tripathi 2008] Tripathi, P.; Hofmann, H.; Kayastha, A.M.; Ulbrich-Hofmann, R. Conformational stability and integrity of alpha-amylase from mung beans: evidence of kinetic intermediate in GdmCl-induced unfolding (2008), Biophys. Chem., 137, 95-99.
[Khemakhem 2009] Khemakhem, B.; Ali, M.B.; Aghajari, N.; Juy, M.; Haser, R.; Bejar, S. Engineering of the alpha-amylase from Geobacillus stearothermophilus US100 for detergent incorporation (2009), Biotechnol. Bioeng., 102, 380-389.
[Tee 2009] Tee, B.L.; Kaletunc, G. Immobilization of a thermostable alpha-amylase by covalent binding to an alginate matrix increases high temperature usability (2009), Biotechnol. Prog., 25, 436-445.
[Ueda 2008] Ueda, M.; Asano, T.; Nakazawa, M.; Miyatake, K.; Inouye, K. Purification and characterization of novel raw-starch-digesting and cold-adapted alpha-amylases from Eisenia foetida (2008), Comp. Biochem. Physiol. B, 150, 125-130.
[Nielsen 2008] Nielsen, M.M.; Seo, E.S.; Bozonnet, S.; Aghajari, N.; Robert, X.; Haser, R.; Svensson, B. Multi-site substrate binding and interplay in barley alpha-amylase 1 (2008), FEBS Lett., 582, 2567-2571.
[Ben Abdelmalek-Khedher 2008] Ben Abdelmalek-Khedher, I.; Urdaci, M.C.; Limam, F.; Schmitter, J.M.; Marzouki, M.N.; Bressollier, P. Purification, characterization, and partial primary sequence of a major-maltotriose-producing alpha-amylase, ScAmy43, from Sclerotinia sclerotiorum (2008), J. Microbiol. Biotechnol., 18, 1555-1563.
[Mohamed 2010] Mohamed, S.A.; Drees, E.A.; El-Badry, M.O.; Fahmy, A.S. Biochemical properties of alpha-amylase from peel of Citrus sinensis cv. Abosora (2010), Appl. Biochem. Biotechnol., 160, 2054-2065.
[Dheeran 2010] Dheeran, P.; Kumar, S.; Jaiswal, Y.K.; Adhikari, D.K. Characterization of hyperthermostable alpha-amylase from Geobacillus sp. IIPTN (2010), Appl. Microbiol. Biotechnol., 86, 1857-1866.
[Yezdani 2010] Yezdani, E.; Sendi, J.J.; Zibaee, A.; Ghadamyari, M. Enzymatic properties of alpha-amylase in the midgut and the salivary glands of mulberry moth, Glyphodes pyloalis Walker (Lepidoptera: Pyralidae) (2010), C. R. Biol., 333, 17-22.
[Liu 2010b] Liu, Y.; Shen, W.; Shi, G.Y.; Wang, Z.X. Role of the calcium-binding residues Asp231, Asp233, and Asp438 in alpha-amylase of Bacillus amyloliquefaciens as revealed by mutational analysis (2010), Curr. Microbiol., 60, 162-166.
[Mollania 2010] Mollania, N.; Khajeh, K.; Hosseinkhani, S.; Dabirmanesh, B. Purification and characterization of a thermostable phytate resistant alpha-amylase from Geobacillus sp. LH8 (2010), Int. J. Biol. Macromol., 46, 27-36.
[Asoodeh 2010] Asoodeh, A.; Chamani, J.; Lagzian, M. A novel thermostable, acidophilic alpha-amylase from a new thermophilic Bacillus sp. Ferdowsicous isolated from Ferdows hot mineral spring in Iran: Purification and biochemical characterization (2010), Int. J. Biol. Macromol., 46, 289-297.
[Erban 2009] Erban, T.; Erbanova, M.; Nesvorna, M.; Hubert, J. The importance of starch and sucrose digestion in nutritive biology of synanthropic acaridid mites: alpha-amylases and alpha-glucosidases are suitable targets for inhibitor-based strategies of mite control (2009), Arch. Insect Biochem. Physiol., 71, 139-158.
[Kim 2010] Kim, J.H.; Kim, H.R.; Lim, M.H.; Ko, H.M.; Chin, J.E.; Lee, H.B.; Kim, I.C.; Bai, S. Construction of a direct starch-fermenting industrial strain of Saccharomyces cerevisiae producing glucoamylase, alpha-amylase and debranching enzyme (2010), Biotechnol. Lett., 32, 713-719.
[Galdino 2011] Galdino, A.S.; Silva, R.N.; Lottermann, M.T.; Alvares, A.C.; de Moraes, L.M.; Torres, F.A.; de Freitas, S.M.; Ulhoa, C.J. Biochemical and structural characterization of Amy1: an alpha-amylase from Cryptococcus flavus expressed in Saccharomyces cerevisiae (2011), Enzyme Res., 2011, 157294.
[Rashid 2010] Rashid, N.; Ahmed, N.; Saleem Haider, M.; Haque, I. Effective solubilization and single-step purification of Bacillus licheniformis alpha-amylase from insoluble aggregates (2010), Folia Microbiol. (Praha), 55, 133-136.
[Wasko 2010] Wasko, A.; Polak-Berecka, M.; Targonski, Z. A new protein of alpha-amylase activity from Lactococcus lactis (2010), J. Microbiol. Biotechnol., 20, 1307-1313.
[Shafique 2010] Shafique, S.; Bajwa, R.; Shafique, S. alpha-Amylase production by toxigenic fungi (2010), Nat. Prod. Res., 24, 1449-1456.
[Kumari 2010] Kumari, A.; Singh, V.K.; Fitter, J.; Polen, T.; Kayastha, A.M. Alpha-amylase from germinating soybean (Glycine max) seeds - purification, characterization and sequential similarity of conserved and catalytic amino acid residues (2010), Phytochemistry, 71, 1657-1666.
[Balkan 2010] Balkan, B.; Ertan, F. The production of a new fungal alpha-amylase degraded the raw starch by means of solid-state fermentation (2010), Prep. Biochem. Biotechnol., 40, 213-228.
[Siddiqui 2010] Siddiqui, K.S.; Poljak, A.; De Francisci, D.; Guerriero, G.; Pilak, O.; Burg, D.; Raftery, M.J.; Parkin, D.M.; Trewhella, J.; Cavicchioli, R. A chemically modified alpha-amylase with a molten-globule state has entropically driven enhanced thermal stability (2010), Protein Eng. Des. Sel., 23, 769-780.
[Hostinova 2010] Hostinova, E.; Janecek, S.; Gasperik, J. Gene sequence, bioinformatics and enzymatic characterization of alpha-amylase from Saccharomycopsis fibuligera KZ (2010), Protein J., 29, 355-364.
[Brown 1990] Brown, S.H.; Costantino, H.R.; Kelly, R.M. Characterization of amylolytic enzyme activities associated with the hyperthermophilic archaebacterium Pyrococcus furiosus (1990), Appl. Environ. Microbiol., 56, 1985-1991.
[Dong 1997] Dong, G.; Vieille, C.; Savchenko, A.; Zeikus, J. Cloning, sequencing, and expression of the gene encoding extracellular alpha-amylase from Pyrococcus furiosus and biochemical characterization of the recombinant enzyme (1997), Appl. Environ. Microbiol., 63, 3569-3576.
[Leveque 2000] Leveque, E.; Haye, B.; Belarbi, A. Cloning and expression of an alpha-amylase encoding gene from the hyperthermophilic archaebacterium Thermococcus hydrothermalis and biochemical characterisation of the recombinant enzyme (2000), FEMS Microbiol. Lett., 186, 67-71.
[Lim 2007] Lim, J.K.; Lee, H.S.; Kim, Y.J.; Bae, S.S.; Jeon, J.H.; Kang, S.G.; Lee, J.H. Critical factors to high thermostability of an alpha-amylase from hyperthermophilic archaeon Thermococcus onnurineus NA1 (2007), J. Microbiol. Biotechnol., 17, 1242-1248.
[Onodera 2013] Onodera, M.; Yatsunami, R.; Tsukimura, W.; Fukui, T.; Nakasone, K.; Takashina, T.; Nakamura, S. Gene analysis, expression, and characterization of an intracellular alpha-amylase from the extremely halophilic archaeon Haloarcula japonica (2013), Biosci. Biotechnol. Biochem., 77, 281-288.
[Choi KH 2015] Choi KH, Cha J. Membrane-bound amylopullulanase is essential for starch metabolism of Sulfolobus acidocaldarius DSM639 (2015), Extremophiles, 19, 909-920.
[Kim 2017] Kim, S.M.; Park, H.; Choi, J.I. Cloning and characterization of cold-adapted alpha-amylase from antarctic Arthrobacter agilis (2017), Appl. Biochem. Biotechnol., 181, 1048-1059 .
[Bhanja Dey 2015] Bhanja Dey, T.; Banerjee, R. Purification, biochemical characterization and application of alpha-amylase produced by Aspergillus oryzae IFO-30103 (2015), Biocatal. Agricult. Biotechnol., 4, 83-90 .
[Li 2018] Li, S.; Yang, Q.; Tang, B.; Chen, A. Improvement of enzymatic properties of Rhizopus oryzae alpha-amylase by site-saturation mutagenesis of histidine 286 (2018), Enzyme Microb. Technol., 117, 96-102 .
[Parashar 2017] Parashar, D.; Satyanarayana, T. Production of chimeric acidic alpha-amylase by the recombinant Pichia pastoris and its applications (2017), Front. Microbiol., 8, 493 .
[Channale 2016] Channale, S.M.; Bhide, A.J.; Yadav, Y.; Kashyap, G.; Pawar, P.K.; Maheshwari, V.L.; Ramasamy, S.; Giri, A.P. Characterization of two coleopteran alpha-amylases and molecular insights into their differential inhibition by synthetic alpha-amylase inhibitor, acarbose (2016), Insect Biochem. Mol. Biol., 74, 1-11 .
[Wu 2018] Wu, X.; Wang, Y.; Tong, B.; Chen, X.; Chen, J. Purification and biochemical characterization of a thermostable and acid-stable alpha-amylase from Bacillus licheniformis B4-423 (2018), Int. J. Biol. Macromol., 109, 329-337 .
[Jung 2019] Jung, J.H.; An, Y.K.; Son, S.Y.; Jeong, S.Y.; Seo, D.H.; Kim, M.K.; Park, C.S. Characterization of a novel extracellular alpha-amylase from Ruminococcus bromii ATCC 27255 with neopullulanase-like activity (2019), Int. J. Biol. Macromol., 130, 605-614 .
[Homaei 2016] Homaei, A.; Ghanbarzadeh, M.; Monsef, F. Biochemical features and kinetic properties of alpha-amylases from marine organisms (2016), Int. J. Biol. Macromol., 83, 306-314 .
[Lee 2016] Lee, H.W.; Jeon, H.Y.; Choi, H.J.; Kim, N.R.; Choung, W.J.; Koo, Y.S.; Ko, D.S.; You, S.; Shim, J.H. Characterization and application of BiLA, a psychrophilic alpha-amylase from Bifidobacterium longum (2016), J. Agric. Food Chem., 64, 2709-2718 .
[Roy 2015] Roy, J.K.; Manhar, A.K.; Nath, D.; Mandal, M.; Mukherjee, A.K. Cloning and extracellular expression of a raw starch digesting alpha-amylase (Blamy-I) and its application in bioethanol production from a non-conventional source of starch (2015), J. Basic Microbiol., 55, 1287-1298 .
[Roohi 2018] Roohi, A.; Kuddus, M. Strain improvement studies on Microbacterium foliorum GA2 for production of alpha-amylase in solid state fermentation Biochemical characteristics and wash performance analysis at low temperatures (2018), J. Gen. Appl. Microbiol., 63, 347-354 .
[Parashar 2016] Parashar, D.; Satyanarayana, T. A chimeric alpha-amylase engineered from Bacillus acidicola and Geobacillus thermoleovorans with improved thermostability and catalytic efficiency (2016), J. Ind. Microbiol. Biotechnol., 43, 473-484 .
[Abdullah 2015] Abdullah, R.; Ikram-Ul-Ha, I. Purification and characterisation of alpha-amylase produced by mutant strain of Aspergillus oryzae EMS-18 (2015), Nat. Prod. Res., 29, 710-716 .
[Cruz 2018] Cruz, W.O.; Sinhori, G.G.C.; de Lima, C.A.R.; Pontes, E.G. Biochemical properties of alpha-amylase from midgut of Alphitobius diaperinus (Panzer) (Coleoptera Tenebrionidae) larvae (2018), Neotrop. Entomol., 47, 698-708 .
[Jiang 2016] Jiang, T.; Huang, M.; He, H.; Lu, J.; Zhou, X.; Cai, M.; Zhang, Y. Bioprocess exploration for thermostable alpha-amylase production of a deep-sea thermophile Geobacillus sp. in high-temperature bioreactor (2016), Prep. Biochem. Biotechnol., 46, 620-627 .
[Jiang 2015] Jiang, T.; Cai, M.; Huang, M.; He, H.; Lu, J.; Zhou, X.; Zhang, Y. Characterization of a thermostable raw-starch hydrolyzing alpha-amylase from deep-sea thermophile Geobacillus sp. (2015), Protein Expr. Purif., 114, 15-22 .